ATG9A: pathway-derived functional interactions
Reactome functional interaction network. Organism: Homo sapiens.

- ATG9A acts on [activation] ATG14, BECN1, PIK3C3, PIK3R4.
- ATG9A is functionally linked, without direction, to [same complex, shared input] MFN1, MFN2, MTERF3, OPTN, TBK1, TOMM20, VDAC1, VDAC2, VDAC3.